SLC15A4: pathway-derived functional interactions
Reactome functional interaction network. Organism: Homo sapiens.

SLC15A4 is acted on by [catalysis] CHUK, IKBKB, IKBKG.
SLC15A4 is functionally linked, without direction, to [same complex, shared input] IRF5, TASL.